A compound

[Properties]
Formula: C22H24N2O5
Exact mass: 396.1685
Mol weight: 396.44

[Reactions]
Wieland-Gumlich aldehyde + Malonyl-CoA <=> this compound + CoA (R13334, EC 2.3.1.325)
this compound <=> Strychnine + CO2 + H2O (R13336)
this compound <=> Isostrychnine + CO2 + H2O (R13337)

[Pathways]
Indole alkaloid biosynthesis (map00901)
Metabolic pathways (map01100)
Biosynthesis of secondary metabolites (map01110)

[Modules]
Strychnine biosynthesis, geissoschizine => strychnine (M00980)

Name of this compound: Prestrychnine
KEGG compound C22927

[Cross-references]
PubChem: 497620278
